Equation: 2 6,7-dimethyl-8-(1-D-ribityl)lumazine + H(+) = 5-amino-6-(D-ribitylamino)uracil + riboflavin
Left side:
- 2 x 6,7-dimethyl-8-(1-D-ribityl)lumazine [6,7-dimethyl-8-(1-D-ribityl)lumazine(1−)]: CHEBI:58201; formula C13H17N4O6, charge -1; SMILES Cc1nc2c(=O)[n-]c(=O)nc-2n(C[C@H](O)[C@H](O)[C@H](O)CO)c1C
- H(+) [hydron]: CHEBI:15378; formula H, charge 1; SMILES [H+]
Right side:
- 5-amino-6-(D-ribitylamino)uracil: CHEBI:15934; formula C9H16N4O6, charge 0; SMILES Nc1c(NC[C@H](O)[C@H](O)[C@H](O)CO)[nH]c(=O)[nH]c1=O
- riboflavin [riboflavin(1−)]: CHEBI:57986; formula C17H19N4O6, charge -1; SMILES Cc1cc2nc3c(=O)[n-]c(=O)nc-3n(C[C@H](O)[C@H](O)[C@H](O)CO)c2cc1C
Reaction SMILES (left to right): CC1=C(C)N(C[C@H](O)[C@H](O)[C@H](O)CO)/C2=N/C(=O)[N-]C(=O)C2=N1.CC1=C(C)N(C[C@H](O)[C@H](O)[C@H](O)CO)/C2=N/C(=O)[N-]C(=O)C2=N1.[H+]>>NC1=C(NC[C@H](O)[C@H](O)[C@H](O)CO)NC(=O)NC1=O.CC1=C(C)C=C2C(=C1)/N=C1C(=O)[N-]C(=O)\N=C/1N2C[C@H](O)[C@H](O)[C@H](O)CO
Status: approved, chemically balanced.

Enzymes curated in Swiss-Prot (27 proteins, 27 organisms):
- Bacillus subtilis (strain 168): ribE (P16440; experimental; PMID:6766130)
- Brucella abortus (strain 2308): ribE (Q2YN92; experimental; PMID:24816110)
- Escherichia coli (strain K12): ribC (P0AFU8; experimental; PMID:9022701)
- Photobacterium phosphoreum: ribE (P51961; experimental; PMID:8144477)
- Saccharomyces cerevisiae (strain ATCC 204508 / S288c) (Baker's yeast): RIB5 (P38145; experimental; PMID:7814407)
- Schizosaccharomyces pombe (strain 972 / ATCC 24843) (Fission yeast): rib5 (Q9Y7P0; physiological direction left-to-right; experimental; PMID:14690539)
- Actinobacillus pleuropneumoniae (Haemophilus pleuropneumoniae): ribE (P50854)
- Aeropyrum pernix (strain ATCC 700893 / DSM 11879 / JCM 9820 / NBRC 100138 / K1): ribC (Q9YDC5)
- Aquifex aeolicus (strain VF5): ribE (O67604)
- Archaeoglobus fulgidus (strain ATCC 49558 / DSM 4304 / JCM 9628 / NBRC 100126 / VC-16): ribC (O28856)
- Bacillus amyloliquefaciens (Bacillus velezensis): ribE (Q44680)
- Buchnera aphidicola subsp. Acyrthosiphon pisum (strain APS) (Acyrthosiphon pisum symbiotic bacterium): ribE (P57212)
- Buchnera aphidicola subsp. Baizongia pistaciae (strain Bp): ribE (Q89AX1)
- Buchnera aphidicola subsp. Schizaphis graminum (strain Sg): ribE (Q8KA22)
- Chlamydia muridarum (strain MoPn / Nigg): ribE (Q9PJZ1)
- Chlamydia pneumoniae (Chlamydophila pneumoniae): ribE (Q9Z820)
- Chlamydia trachomatis serovar D (strain ATCC VR-885 / DSM 19411 / UW-3/Cx): ribE (O84410)
- Haemophilus influenzae (strain ATCC 51907 / DSM 11121 / KW20 / Rd): ribE (P45273)
- Methanocaldococcus jannaschii (strain ATCC 43067 / DSM 2661 / JAL-1 / JCM 10045 / NBRC 100440) (Methanococcus jannaschii): ribC (Q58584)
- Methanothermobacter marburgensis (strain ATCC BAA-927 / DSM 2133 / JCM 14651 / NBRC 100331 / OCM 82 / Marburg) (Methanobacterium thermoautotrophicum): ribC (Q59587)
- Methanothermobacter thermautotrophicus (strain ATCC 29096 / DSM 1053 / JCM 10044 / NBRC 100330 / Delta H) (Methanobacterium thermoautotrophicum): ribC (O26237)
- Meyerozyma guilliermondii (strain ATCC 6260 / CBS 566 / DSM 6381 / JCM 1539 / NBRC 10279 / NRRL Y-324) (Yeast) (Candida guilliermondii): RIB5 (A5DB51)
- Mycobacterium bovis (strain ATCC BAA-935 / AF2122/97): ribE (P65328)
- Mycobacterium tuberculosis (strain ATCC 25618 / H37Rv): ribE (P9WK35)
- Mycobacterium tuberculosis (strain CDC 1551 / Oshkosh): ribE (P9WK34)
- Photobacterium leiognathi: ribE (Q01993)
- Shigella flexneri: ribE (P0AFU9)

Literature: PMID:13944007, PMID:6766130, PMID:8144477, PMID:24816110, PMID:14245407

Enzyme classification: EC 2.5.1.9, riboflavin synthase
Gene Ontology function: GO:0004746 riboflavin synthase activity
Cross-references: M-CSA M0247; EcoCyc RIBOFLAVIN-SYN-RXN; MetaCyc RIBOFLAVIN-SYN-RXN; KEGG R00066
Rhea entry RHEA:20772.
